Organism: Homo sapiens
Source: Almen2009, classes

Members (4):
- CD200R1L, CD300LD, CXADR, PIGR

Category: IG;OtherMisc